inositol-polyphosphate 5-phosphatase
Rhea reaction RHEA:11392

Enzyme classification: EC 3.1.3.56, inositol-polyphosphate 5-phosphatase
Equation: 1D-myo-inositol 1,3,4,5-tetrakisphosphate + H2O = 1D-myo-inositol 1,3,4-trisphosphate + phosphate
Left side:
- 1D-myo-inositol 1,3,4,5-tetrakisphosphate [1D-myo-inositol 1,3,4,5-tetrakisphosphate(8−)]: CHEBI:57895; formula C6H8O18P4, charge -8; SMILES O=P([O-])([O-])O[C@H]1[C@H](O)[C@@H](OP(=O)([O-])[O-])[C@H](OP(=O)([O-])[O-])[C@@H](OP(=O)([O-])[O-])[C@H]1O
- H2O [water]: CHEBI:15377; formula H2O, charge 0; SMILES O
Right side:
- 1D-myo-inositol 1,3,4-trisphosphate [1D-myo-inositol 1,3,4-trisphosphate(6−)]: CHEBI:58414; formula C6H9O15P3, charge -6; SMILES O=P([O-])([O-])O[C@H]1[C@H](O)[C@@H](O)[C@H](OP(=O)([O-])[O-])[C@@H](OP(=O)([O-])[O-])[C@H]1O
- phosphate [hydrogenphosphate]: CHEBI:43474; formula HO4P, charge -2; SMILES O=P([O-])([O-])O
Reaction SMILES (left to right): O=P([O-])([O-])O[C@H]1[C@H](O)[C@@H](OP(=O)([O-])[O-])[C@H](OP(=O)([O-])[O-])[C@@H](OP(=O)([O-])[O-])[C@H]1O.[H]O[H]>>O=P([O-])([O-])O[C@H]1[C@H](O)[C@@H](O)[C@H](OP(=O)([O-])[O-])[C@@H](OP(=O)([O-])[O-])[C@H]1O.O=P([O-])([O-])O
Status: approved, chemically balanced.
Gene Ontology function: GO:0052659 inositol-1,3,4,5-tetrakisphosphate 5-phosphatase activity
Cross-references: Reactome R-HSA-1855213.4; Reactome R-HSA-1855218.4; MetaCyc RXN-8730; KEGG R03430

Enzymes curated in Swiss-Prot (26 proteins, 8 organisms):
- Arabidopsis thaliana (Mouse-ear cress): IP5P1, Type I inositol polyphosphate 5-phosphatase 1 (Q84MA2; experimental; PMID:11402208); IP5P2, Type I inositol polyphosphate 5-phosphatase 2 (Q9FUR2; experimental; PMID:11340187)
- Canis lupus familiaris (Dog) (Canis familiaris): INPP5A, Inositol polyphosphate-5-phosphatase A (Q29467; physiological direction left-to-right; experimental; PMID:8198557)
- Homo sapiens (Human): SYNJ2, Polyphosphatidylinositol phosphatase SYNJ2 (O15056; physiological direction left-to-right; by similarity); SYNJ1, Polyphosphatidylinositol phosphatase SYNJ1 (O43426; physiological direction left-to-right; by similarity); OCRL, Inositol polyphosphate 5-phosphatase OCRL (Q01968; physiological direction left-to-right; experimental; PMID:15474001, PMID:7761412); INPP5A, Inositol polyphosphate-5-phosphatase A (Q14642; physiological direction left-to-right; experimental; PMID:8626616, PMID:8769125); INPP5J, Phosphatidylinositol 4,5-bisphosphate 5-phosphatase A (Q15735; physiological direction left-to-right; by similarity); INPP5D, Phosphatidylinositol 3,4,5-trisphosphate 5-phosphatase 1 (Q92835; physiological direction left-to-right; experimental; PMID:8769125, PMID:9108392); INPP5K, Inositol polyphosphate 5-phosphatase K (Q9BT40; physiological direction left-to-right; experimental; PMID:10753883)
- Mus musculus (Mouse): Inpp5j, Phosphatidylinositol 4,5-bisphosphate 5-phosphatase A (P59644; physiological direction left-to-right; by similarity); Ocrl, Inositol polyphosphate 5-phosphatase OCRL (Q6NVF0; physiological direction left-to-right; by similarity); Inpp5a, Inositol polyphosphate-5-phosphatase A (Q7TNC9; physiological direction left-to-right; experimental; PMID:26051944); Inpp5k, Inositol polyphosphate 5-phosphatase K (Q8C5L6; by similarity); Synj1, Polyphosphatidylinositol phosphatase SYNJ1 (Q8CHC4; physiological direction left-to-right; by similarity); Synj2, Polyphosphatidylinositol phosphatase SYNJ2 (Q9D2G5; physiological direction left-to-right; by similarity); Inpp5d, Phosphatidylinositol 3,4,5-trisphosphate 5-phosphatase 1 (Q9ES52; by similarity)
- Rattus norvegicus (Rat): Ocrl, Inositol polyphosphate 5-phosphatase OCRL (D3ZGS3; physiological direction left-to-right; by similarity); Inpp5a, Inositol polyphosphate-5-phosphatase A (D3ZZX1; physiological direction left-to-right; experimental; PMID:8626616); Synj2, Polyphosphatidylinositol phosphatase SYNJ2 (O55207; physiological direction left-to-right; experimental; PMID:9388224); Inpp5d, Phosphatidylinositol 3,4,5-trisphosphate 5-phosphatase 1 (P97573; by similarity); Synj1, Polyphosphatidylinositol phosphatase SYNJ1 (Q62910; physiological direction left-to-right; experimental; PMID:8552192); Inpp5j, Phosphatidylinositol 4,5-bisphosphate 5-phosphatase A (Q9JMC1; physiological direction left-to-right; experimental; PMID:10593988)
- Bos taurus (Bovine): SYNJ1, Polyphosphatidylinositol phosphatase SYNJ1 (O18964; physiological direction left-to-right; by similarity)
- Caenorhabditis elegans: ipp-5, Probable type I inositol 1,4,5-trisphosphate 5-phosphatase (Q17848)
- Xenopus laevis (African clawed frog): inpp5d, Phosphatidylinositol 3,4,5-trisphosphate 5-phosphatase 1 (Q6P4S2; by similarity)

Literature: PMID:9108392, PMID:11402208, PMID:10593988, PMID:8769125
